RHEA:39343: (3R)-hydroxy-(9Z,12Z,15Z,18Z)-tetracosatetraenoyl-CoA = (2E,9Z,12Z,15Z,18Z)-tetracosapentaenoyl-CoA + H2O

Left side:
- (3R)-hydroxy-(9Z,12Z,15Z,18Z)-tetracosatetraenoyl-CoA [(3R,9Z,12Z,15Z,18Z)-3-hydroxytetracosatetraenoyl-CoA(4−)]: CHEBI:76417; formula C45H70N7O18P3S, charge -4; SMILES CCCCC/C=C\C/C=C\C/C=C\C/C=C\CCCCC[C@@H](O)CC(=O)SCCNC(=O)CCNC(=O)[C@H](O)C(C)(C)COP(=O)([O-])OP(=O)([O-])OC[C@H]1O[C@@H](n2cnc3c(N)ncnc32)[C@H](O)[C@@H]1OP(=O)([O-])[O-]
Right side:
- (2E,9Z,12Z,15Z,18Z)-tetracosapentaenoyl-CoA [(2E,9Z,12Z,15Z,18Z)-tetracosapentaenoyl-CoA(4−)]: CHEBI:76418; formula C45H68N7O17P3S, charge -4; SMILES CCCCC/C=C\C/C=C\C/C=C\C/C=C\CCCCC/C=C/C(=O)SCCNC(=O)CCNC(=O)[C@H](O)C(C)(C)COP(=O)([O-])OP(=O)([O-])OC[C@H]1O[C@@H](n2cnc3c(N)ncnc32)[C@H](O)[C@@H]1OP(=O)([O-])[O-]
- H2O [water]: CHEBI:15377; formula H2O, charge 0; SMILES O
Reaction SMILES (left to right): CCCCC/C=C\C/C=C\C/C=C\C/C=C\CCCCC[C@@H](O)CC(=O)SCCNC(=O)CCNC(=O)[C@H](O)C(C)(C)COP(=O)([O-])OP(=O)([O-])OC[C@H]1O[C@@H](N2C=NC3=C2N=CN=C3N)[C@H](O)[C@@H]1OP(=O)([O-])[O-]>>CCCCC/C=C\C/C=C\C/C=C\C/C=C\CCCCC/C=C/C(=O)SCCNC(=O)CCNC(=O)[C@H](O)C(C)(C)COP(=O)([O-])OP(=O)([O-])OC[C@H]1O[C@@H](N2C=NC3=C2N=CN=C3N)[C@H](O)[C@@H]1OP(=O)([O-])[O-].[H]O[H]
Status: approved, chemically balanced.
Gene Ontology function: GO:0080023 (2E)-enoyl-CoA hydratase activity
Specific form of: a (3R)-3-hydroxyacyl-CoA = a (2E)-enoyl-CoA + H2O (RHEA:26526)

Literature: PMID:18554506
